cyanide detoxification II (MetaCyc pathway; reactions matched in BKMS-react)

- formamidase (EC 3.5.1.49); N,N-dimethylformamidase (EC 3.5.1.56): formamide + H2O = formate + NH3
   note: natural substrates
   ids: KEGG R00524; MetaCyc FORMAMIDASE-RXN; BRENDA BR22693
- cyanide hydratase (EC 4.2.1.66); nitrile hydratase (EC 4.2.1.84): formamide = cyanide + H2O
   note: natural substrates
   ids: KEGG R01408; MetaCyc CYANIDE-HYDRATASE-RXN; BRENDA BR3402
Gene names in square brackets are Swiss-Prot proteins with that EC number.